Reaction: FSKQ-N-(2,4-dinitrophenyl)ethylenediamine + 2-Aminobenzoyl-KLK = 2-Aminobenzoyl-KLKFSKQ-N-(2,4-dinitrophenyl)ethylenediamine + H2O
Not balanced or not checked.

The same reaction in each source database:
- SABIO-RK: H2O + 2-Aminobenzoyl-KLKFSKQ-N-(2,4-dinitrophenyl)ethylenediamine = FSKQ-N-(2,4-dinitrophenyl)ethylenediamine + 2-Aminobenzoyl-KLK

Names: cruzipain
EC numbers: 3.4.22.51 (cruzipain)
Source identifiers: SABIO-RK 11599
MetaNetX MNXR130632
